Pathway: phospholipid metabolism
Organism: Helicobacter pylori (strain P12)

Class: Lipid metabolism

Member: Phosphate acyltransferase, gene plsX (HPP12_0202), UniProt B6JKD4, EC 2.3.1.274
  a fatty acyl-[ACP] + phosphate = an acyl phosphate + holo-[ACP] [RHEA:42292]
  Location: Cytoplasm
  Evidence for the pathway: by sequence model
